A human signalling or metabolic network element (an asterisk marks a variant)

Definition:
RB1* // E2F

Steps:
1. RB1* has lost its interaction with E2F (E2F1, E2F2, E2F3).

Variants:
  5925v1 (RB1*)  RB1 loss

Genes:
  RB1; RB transcriptional corepressor 1 (GeneID 5925)
  E2F1; E2F transcription factor 1 (GeneID 1869)
  E2F2; E2F transcription factor 2 (GeneID 1870)
  E2F3; E2F transcription factor 3 (GeneID 1871)

This network is Loss of RB1 to cell cycle G1/S.
KEGG network element N00074, Homo sapiens
Type: Variant

Network maps:
  Hepatocellular carcinoma (nt06263)
  Bladder cancer (nt06265)
  Small cell lung cancer (nt06267)
  Glioma (nt06273)
  Chronic myeloid leukemia (nt06276)
  Cell cycle (cancer) (nt06230)

Pathways:
  Glioma (hsa05214)
  Chronic myeloid leukemia (hsa05220)
  Hepatocellular carcinoma (hsa05225)
  Bladder cancer (hsa05219)
  Small cell lung cancer (hsa05222)

Diseases:
  Glioma (H00042)
  Chronic myeloid leukemia (H00004)
  Hepatocellular carcinoma (H00048)
  Bladder cancer (H00022)
  Small cell lung cancer (H00013)

References:
  Holland EC. Gliomagenesis: genetic alterations and mouse models. Nat Rev Genet 2:120-9 (2001) doi:10.1038/35052535
  Soni D et al. Genetics of glioblastoma multiforme: mitogenic signaling and cell cycle pathways converge. J Clin Neurosci 12:1-5 (2005) doi:10.1016/j.jocn.2004.04.001
  Calabretta B and Perrotti D. The biology of CML blast crisis. Blood 103:4010-22 (2004) doi:10.1182/blood-2003-12-4111
  Wolff EM et al. Mechanisms of Disease: genetic and epigenetic alterations that drive bladder cancer. Nat Clin Pract Urol 2:502-10 (2005) doi:10.1038/ncpuro0318
  Shiraha H et al. Human hepatocyte carcinogenesis (review). Int J Oncol 42:1133-8 (2013) doi:10.3892/ijo.2013.1829
